A KEGG ortholog group

Pathways:
* Biofilm formation - Pseudomonas aeruginosa (map02025)

This ortholog is polysaccharide biosynthesis protein PslG.
KEGG ortholog K21000
Symbol: pslG

Genes in model organisms:
* Pseudomonas aeruginosa PAO1: pslG

Cross-references:
* COG: COG3664
* CAZy: GH39

References:
* Yu S et al. PslG, a self-produced glycosyl hydrolase, triggers biofilm disassembly by disrupting exopolysaccharide matrix. Cell Res 25:1352-67 (2015) PMID:26611635
